Recon3D: Biomass and maintenance functions
Organism: Homo sapiens
4 reactions.

reaction | equation | compartment | EC | gene rule | PMID
BIOMASS_reaction: Generic Human Biomass Reaction | 0.505626 L-Alanine [cytosol] + 0.35926 L-Arginine [cytosol] + 0.279425 L-Asparagine [cytosol] + 0.352607 L-Aspartate [cytosol] + 20.7045 ATP [cytosol] + 0.020401 Chsterol c [cytosol] + 0.011658 Cardiolipin (homo sapiens) [cytosol] + 0.039036 CTP [cytosol] + 0.046571 L-Cysteine [cytosol] + 0.013183 DATP [nucleus] + 0.009442 DCTP [nucleus] + 0.009898 DGTP [nucleus] + 0.013091 DTTP [nucleus] + 0.275194 D-Glucose 6-phosphate [cytosol] + 0.325996 L-Glutamine [cytosol] + 0.385872 L-Glutamate [cytosol] + 0.538891 Glycine [cytosol] + 0.036117 GTP [cytosol] + 20.6508 H2O [cytosol] + 0.126406 L-Histidine [cytosol] + 0.286078 L-Isoleucine [cytosol] + 0.545544 L-Leucine [cytosol] + 0.592114 L-Lysine [cytosol] + 0.153018 L-Methionine [cytosol] + 0.023315 Phosphatidylinositol (homo sapiens) [cytosol] + 0.154463 Phosphatidylcholine (homo sapiens) [cytosol] + 0.055374 Phosphatidylethanolamine (homo sapiens) [cytosol] + 0.002914 Phosphatidylglycerol (homo sapiens) [cytosol] + 0.259466 L-Phenylalanine [cytosol] + 0.412484 L-Proline [cytosol] + 0.005829 Phosphatidylserine (homo sapiens) [cytosol] + 0.392525 L-Serine [cytosol] + 0.017486 Sphingomyelin (homo sapiens) [cytosol] + 0.31269 L-Threonine [cytosol] + 0.013306 L-Tryptophan [cytosol] + 0.159671 L-Tyrosine [cytosol] + 0.053446 UTP [cytosol] + 0.352607 L-Valine [cytosol] => 20.6508 ADP [cytosol] + 20.6508 H+ [cytosol] + 20.6508 Phosphate [cytosol] | several | - | - | -
BIOMASS_maintenance: Biomass maintenance reaction without replication precursors | 0.50563 L-Alanine + 0.35926 L-Arginine + 0.27942 L-Asparagine + 0.35261 L-Aspartate + 20.7045 ATP + 0.020401 Chsterol c + 0.011658 Cardiolipin (homo sapiens) + 0.039036 CTP + 0.046571 L-Cysteine + 0.27519 D-Glucose 6-phosphate + 0.326 L-Glutamine + 0.38587 L-Glutamate + 0.53889 Glycine + 0.036117 GTP + 20.6508 H2O + 0.12641 L-Histidine + 0.28608 L-Isoleucine + 0.54554 L-Leucine + 0.59211 L-Lysine + 0.15302 L-Methionine + 0.023315 Phosphatidylinositol (homo sapiens) + 0.15446 Phosphatidylcholine (homo sapiens) + 0.055374 Phosphatidylethanolamine (homo sapiens) + 0.002914 Phosphatidylglycerol (homo sapiens) + 0.25947 L-Phenylalanine + 0.41248 L-Proline + 0.005829 Phosphatidylserine (homo sapiens) + 0.39253 L-Serine + 0.017486 Sphingomyelin (homo sapiens) + 0.31269 L-Threonine + 0.013306 L-Tryptophan + 0.15967 L-Tyrosine + 0.053446 UTP + 0.35261 L-Valine => 20.6508 ADP + 20.6508 H+ + 20.6508 Phosphate | cytosol | - | - | -
BIOMASS_maintenance_noTrTr: Biomass maintenance reaction without replication, transcription, and translation precursors | 20.7045 ATP + 0.020401 Chsterol c + 0.011658 Cardiolipin (homo sapiens) + 0.27519 D-Glucose 6-phosphate + 20.6508 H2O + 0.023315 Phosphatidylinositol (homo sapiens) + 0.15446 Phosphatidylcholine (homo sapiens) + 0.055374 Phosphatidylethanolamine (homo sapiens) + 0.002914 Phosphatidylglycerol (homo sapiens) + 0.005829 Phosphatidylserine (homo sapiens) + 0.017486 Sphingomyelin (homo sapiens) => 20.6508 ADP + 20.6508 H+ + 20.6508 Phosphate | cytosol | - | - | -
ATPM: ATP maintenance requirement | ATP + H2O => ADP + H+ + Phosphate | cytosol | 3.6.1.5, 3.6.3.34, 3.6.3.20, 3.6.3.53, 3.6.3.8, 3.6.3.32, 3.6.4.12, 3.6.3.48, 3.6.3.40, 3.6.3.9, 3.6.3.23, 3.6.3.22, 3.6.3.54, 3.6.3.1, 3.6.1.8, 3.6.3.29, 3.6.3.17, 3.6.3.50, 3.6.3.39, 3.6.3.19, 3.6.3.4, 3.6.3.35, 3.6.3.16, 3.6.4.4, 3.6.3.37, 3.6.4.8, 3.6.3.31, 3.6.3.6, 3.6.4.5, 3.6.3.52, 3.6.3.2, 3.6.3.14, 3.6.3.51, 3.6.3.25, 3.6.3.38, 3.6.3.33, 3.6.3.43, 3.6.4.10, 3.6.4.13, 3.6.3.3, 3.6.3.10, 3.6.3.24, 3.6.3.44, 3.6.3.15, 3.6.3.5, 3.6.1.3, 3.6.1.15, 3.6.4.2, 3.6.4.3, 3.6.3.42, 3.6.3.11, 3.6.3.28, 3.6.3.30, 3.6.4.1, 3.6.4.11, 3.6.3.47, 3.6.4.6, 3.6.3.36, 3.6.3.21, 3.6.3.12, 3.6.3.18, 3.6.3.26, 3.6.3.27, 3.6.3.7, 3.6.4.9, 3.6.4.7, 3.6.3.46, 3.6.3.41, 3.6.3.49 | - | -